Acer1 (MGI:MGI:2181962)
GO-CAM causal activity model. Organism: Mus musculus.

Annotated activities:
- Acer1 has N-acylsphingosine amidohydrolase activity [PMID 12783875]
- Acer1 acts causally upstream of or within sphingolipid metabolic process [PMID 12783875]
- Acer1 acts causally upstream of or within regulation of lipid metabolic process [PMID 12783875]
- Acer1 acts causally upstream of or within ceramide catabolic process [PMID 12783875]
Other statements:
- Acer1 (located in endoplasmic reticulum) [PMID 12783875]